The Lymphoid-restricted Membrane Protein (LRMP) Family (TC 8.A.140)

Transporter Classification Database family. Class 8: Accessory Factors Involved in Transport; subclass 8.A: Auxiliary transport proteins.

The Lymphoid-restricted Membrane Protein (LRMP) Family Ion channels in excitable cells function in macromolecular complexes in which auxiliary proteins modulate the biophysical properties of the pore-forming subunits. Hyperpolarization-activated, cyclic nucleotide-sensitive HCN4 channels are critical determinants of membrane excitability in cells throughout the body, including thalamocortical neurons and cardiac pacemaker cells (see TC#s 1.A.1.5.10 and 11). Peters et al. 2020 showed that the properties of HCN4 channels differ dramatically in different cell types, possibly due to endogenous expression of auxiliary proteins. They reported the discovery of a family of ER transmembrane proteins that associate with and modulate HCN4. The lymphoid-restricted membrane protein (LRMP, Jaw1) and inositol trisphosphate receptor-associated guanylate kinase substrate (IRAG, Mrvi1, and Jaw1L) are homologous proteins with small ER luminal domains and large cytoplasmic domains. Despite their homology, LRMP and IRAG have distinct effects on HCN4. LRMP is a loss-of-function modulator that inhibits the canonical depolarizing shift in the voltage-dependence of HCN4 in response to the binding of cAMP. In contrast, IRAG causes a gain of HCN4 function by depolarizing the basal voltage dependence in the absence of cAMP. The mechanisms of action of LRMP and IRAG are independent of trafficking and cAMP binding, and they are specific to the HCN4 isoform. IRAG is highly expressed in the mouse sinoatrial node where computer modeling predicts that its presence increases HCN4 current. Thus, important roles for LRMP and IRAG in the regulation of cellular excitability are proposed (Peters et al. 2020).